Organism: Pseudoalteromonas atlantica (strain T6c / ATCC BAA-1087)

Member: 7-cyano-7-deazaguanine synthase, gene queC (Patl_2961), UniProt Q15RL9, EC 6.3.4.20
  7-carboxy-7-carbaguanine + NH4(+) + 2 ATP => 7-cyano-7-carbaguanine + 2 AMP + 2 diphosphate + 2 H(+) [RHEA:27982]
  7-carboxy-7-carbaguanine + ATP + H(+) => 7-carboxyadenylyl-7-carbaguanine + diphosphate [RHEA:85175]
  7-carboxyadenylyl-7-carbaguanine + NH4(+) => 7-amido-7-carbaguanine + AMP + 2 H(+) [RHEA:85179]
  7-amido-7-carbaguanine + ATP => 7-iminomethyladenylyl-7-carbaguanine + diphosphate [RHEA:85183]
  7-iminomethyladenylyl-7-carbaguanine => 7-cyano-7-carbaguanine + AMP + H(+) [RHEA:85187]
  Cofactors: Zn(2+)
  Evidence for the pathway: by sequence model

Pathway: 7-cyano-7-deazaguanine biosynthesis (purine metabolism) in Pseudoalteromonas atlantica (strain T6c / ATCC BAA-1087).
